EC 1.14.19.18: sphingolipid 8-(E)-desaturase

Other names: 8 fatty acid desaturase; 8-sphingolipid desaturase
Class: Oxidoreductases (EC 1.-.-.-) > Acting on paired donors, with incorporation or reduction of molecular oxygen. The oxygen incorporated need not be derived from O2 (EC 1.14.-.-) > With oxidation of a pair of donors resulting in the reduction of molecular oxygen to two molecules of water (EC 1.14.19.-)
Reaction catalysed:
- an N-acylsphing-4-enine + 2 Fe(II)-[cytochrome b5] + O2 + 2 H(+) = a (4E,8E)-4-sphinga-4,8-dienine ceramide + 2 Fe(III)-[cytochrome b5] + 2 H2O
Rhea reactions: an N-acylsphing-4-enine + 2 Fe(II)-[cytochrome b5] + O2 + 2 H(+) = a (4E,8E)-4-sphinga-4,8-dienine ceramide + 2 Fe(III)-[cytochrome b5] + 2 H2O (RHEA:46280)
Comments:
- The enzyme, characterized from the yeasts Kluyveromyces lactis and Candida albicans and from the diatom Thalassiosira pseudonana, introduces a trans double bond at the 8-position of sphingoid bases in sphingolipids.
- The enzyme determines the position of the double bond by its distance from the alcohol end of the sphingoid base, and contains a cytochrome b5 domain that acts as the direct electron donor to the active site of the desaturase.
- The homologous enzymes from higher plants, EC 1.14.19.29, act on phytosphinganine (4-hydroxysphinganine) and produces a mixture of trans and cis isomers.
Pathways recorded on its proteins:
- Lipid metabolism; sphingolipid metabolism (6)

Swiss-Prot proteins (6 in 6 organisms):
- Aspergillus nidulans (strain FGSC A4 / ATCC 38163 / CBS 112.46 / NRRL 194 / M139) (Emericella nidulans): sdeA (C8V7U7)
- Candida albicans (strain SC5314 / ATCC MYA-2876) (Yeast): SLD1 (Q5AEK8)
- Kluyveromyces lactis (Yeast) (Candida sphaerica): SLD (Q8NKG8)
- Kluyveromyces lactis (strain ATCC 8585 / CBS 2359 / DSM 70799 / NBRC 1267 / NRRL Y-1140 / WM37) (Yeast) (Candida sphaerica): SLD (Q6CMK7)
- Komagataella phaffii (strain GS115 / ATCC 20864) (Yeast) (Pichia pastoris): PAS_chr1-1_0013 (C4QVU3)
- Lachancea kluyveri (strain ATCC 58438 / CBS 3082 / BCRC 21498 / NBRC 1685 / JCM 7257 / NCYC 543 / NRRL Y-12651) (Yeast) (Saccharomyces kluyveri): SLD (Q8NKG9)
